MNXR136424: KAS_HP2

Reaction: CO2 + NADP(+) + R-3-Hydroxyoctadecanoyl-acyl-carrierprotein- + ACP = O-(S-hexadecanoylpantetheine-4'-phosphoryl)-L-serine residue + Malonyl-acyl-carrierprotein- + NADPH
Not balanced or not checked.
Compounds:
- CO2 (MNXM13; chebi:16526), CO2, charge 0, SMILES O=C=O
- NADP(+) (MNXM5; chebi:58349), C21H25N7O17P3, charge -3, SMILES NC(=O)C1=CC=C[N+]([C@@H]2O[C@H](COP(=O)([O-])OP(=O)([O-])OC[C@H]3O[C@@H](N4C=NC5=C4N=CN=C5N)[C@H](OP(=O)([O-])[O-])[C@@H]3O)[C@@H](O)[C@H]2O)=C1
- R-3-Hydroxyoctadecanoyl-acyl-carrierprotein- (MNXM735183; seedM:cpd15371)
- ACP (MNXM740696; seedM:cpd11493)
- O-(S-hexadecanoylpantetheine-4'-phosphoryl)-L-serine residue (MNXM728537; chebi:78483), C30H55N3O9PS*2, charge -1, SMILES [*]N[C@@H](COP(=O)([O-])OCC(C)(C)[C@@H](O)C(=O)NCCC(=O)NCCSC(=O)CCCCCCCCCCCCCCC)C([*])=O
- Malonyl-acyl-carrierprotein- (MNXM731940; seedM:cpd11492)
- NADPH (MNXM738702; chebi:57783), C21H26N7O17P3, charge -4, SMILES NC(=O)C1=CN([C@@H]2O[C@H](COP(=O)([O-])OP(=O)([O-])OC[C@H]3O[C@@H](N4C=NC5=C4N=CN=C5N)[C@H](OP(=O)([O-])[O-])[C@@H]3O)[C@@H](O)[C@H]2O)C=CC1

The same reaction in each source database:
- ModelSEED rxn10994 (KAS_HP2; 3-hydroxy-octadecanoyl-ACPsynthesis): NADPH + H+ + Malonyl-acyl-carrierprotein- + Palmitoyl-ACP = NADP + CO2 + ACP + R-3-Hydroxyoctadecanoyl-acyl-carrierprotein-
